# Thp1-Sac3 complex
Organism: Saccharomyces cerevisiae S288C
Complex Portal accession: CPX-1687
Also called: SAC3-THP1 complex

Functions in transcription-coupled mRNA export from the nucleus to the cytoplasm. Dock export-competent ribonucleoprotein particles (mRNPs) to the nuclear entrance of the nuclear pore complex (nuclear basket), by association with components of the nuclear mRNA export machinery (MEX67-MTR2 and SUB2) in the nucleoplasm and the nucleoporin NUP1 at the nuclear basket.

Gene Ontology: positive regulation of transcription from RNA polymerase II promoter (GO:0045944); mRNA export from nucleus (GO:0006406); ribonucleoprotein complex binding (GO:0043021)

Components:
1. SAC3 (Nuclear mRNA export protein SAC3, UniProt P46674)
2. THP1 (Nuclear mRNA export protein THP1, UniProt Q08231)

Evidence: physical interaction evidence used in manual assertion (ECO:0000353); intact:EBI-1370691